The Plastid Outer Envelope Porin of 21 kDa (OEP21) Family (TC 1.B.29)
============================================================

Transporter Classification Database family. Class 1: Channels/Pores; subclass 1.B: β-Barrel Porins. 6 transport systems.

1.B.29.1.1  OEP21 of 177 aas. Voltage-dependent rectifying anion channel that facilitates the translocation between chloroplast and cytoplasm of phosphorylated carbohydrates such as triosephosphate, 3-phosphoglycerate and inorganic phosphate (Pi), depending on the ATP to triosephosphate ratio in the plastidial intermembrane space. In high triosephosphate/ATP conditions (e.g. photosynthesis), export of triosphophate from the chloroplast occurs (outward rectifying channels), but in high ATP/triosephosphate conditions (e.g. dark phase), import of phosphosolutes (inward rectifying channels) occurs (Bölter et al. 1999). The channel is formed by eight beta-strands with a wider pore vestibule of dvest approximately 2.4 nm at the intermembrane site and a narrower filter pore of drestr approximately 1 nm. The Oep21 pore contains two high affinity sites for ATP, one located at a relative transmembrane electrical distance delta = 0.56 and the second close to the vestibule at the intermembrane site. The ATP-dependent current block and reduction in anion selectivity of the Oep21 channel is relieved by the competitive binding of phosphorylated metabolic intermediates like 3-phosphoglycerate and glycerinaldehyde 3-phosphate (Hemmler et al. 2006).
  Example: OEP21 of Pisum sativum [plants]
  Substrates: molecule
  Protein: OEP21 (Q9SM57) - Outer envelope pore protein 21, chloroplastic - Pisum sativum (Garden pea) (Lathyrus oleraceus) - Cell outer membrane / Lipid-anchor
  PMIDs: 10523295

1.B.29.1.2  OEP21 homologue
  Example: OEP21 homologue of Coccomyxa subellipsoidea [Plants]
  Substrates: molecule
  Protein: COCSUDRAFT_55055 (I0YI00) - Uncharacterized protein - Coccomyxa subellipsoidea C-169

1.B.29.1.3  OEP21 homologue
  Example: OEP21 homologue of Chlorella variabilis [Green algae]
  Substrates: molecule
  Protein: CHLNCDRAFT_52218 (E1ZF35) - Putative uncharacterized protein - Chlorella variabilis (Green alga)

1.B.29.1.4  Oep21 of 167 aas is a voltage-dependent rectifying anion channel that facilitates the translocation between the chloroplast and cytoplasm of phosphorylated carbohydrates such as triosephosphate, 3-phosphoglycerate and inorganic phosphate (Pi), depending on the ATP to triosephosphate ratio in the plastidial intermembrane space; in high triosephosphate/ATP conditions (e.g. photosynthesis), export of triosphophate from chloroplasts occurs (outward rectifying channels), but in high ATP/triosephosphate conditions (e.g., the dark phase), import of phosphosolutes occurs (inward rectifying channels).
  Example: Oep21 of Arabidopsis thaliana (Mouse-ear cress)
  Protein: OEP21A (Q6ID99) - Outer envelope pore protein 21A, chloroplastic - Arabidopsis thaliana (Mouse-ear cress) - Plastid / Multi-pass membrane protein

1.B.29.2.1  OEP21 homologue
  Example: OEP21 homologue of Chlamydomonas reinhardtii [Chlorophyta]
  Substrates: molecule
  Protein: CHLRE_09g416800v5 (A8J525) - Predicted protein - Chlamydomonas reinhardtii

1.B.29.2.2  OEP21 homologu of 169 aas
  Example: OEP21 homologue of Volvox carteri [Green algae]
  Substrates: molecule
  Protein: D8UBP1 - Putative uncharacterized protein - Volvox carteri (Green alga)